Target: RMDN2
Organism: Homo sapiens
Identifier: Q96LZ7
Protein name: Regulator of microtubule dynamics protein 2

Regulation collected from pathway and interaction resources:
1. AR (Androgen receptor) regulates transcription of RMDN2 [HTRIdb; PMID 20610535]
2. Binding partners, no direction known: VAPA [HINT, HuRI, IntAct; PMID 33961781, 35271311, 32296183]; VAPB [HINT, HuRI, IntAct; PMID 33961781, 35271311, 32296183]

Intercellular roles and location: intracellular, transmembrane, transmembrane predicted